Pathway: protoheme biosynthesis
Organism: Synechococcus sp. (strain CC9605)

Class: Porphyrin-containing compound metabolism

Sub-pathway: protoheme from protoporphyrin-IX
Step 1 of 1: Ferrochelatase, gene hemH (Syncc9605_0716), UniProt Q3ALP2, EC 4.98.1.1
  heme b + 2 H(+) = protoporphyrin IX + Fe(2+) [RHEA:22584]
  Location: Cytoplasm
  Evidence for the pathway: by sequence model
